Operon: bceA to bceB operon
Species: Bacillus subtilis 168
Database: SubtiWiki

Genes in order:
1. bceA (BSU_30380): ABC transporter (ATP-binding protein) for target protection of cell wall synthesis
2. bceB (BSU_30370): ABC transporter for target protection of cell wall synthesis

Activated by: bceR
